# bstF->ykkB operon

Organism: Bacillus subtilis 168
Source: SubtiWiki

Genes in order:
1. bstF (BSU_13070): bacillithiol S-transferase
2. ykkB (BSU_13080): unknown
